EC 5.3.99.2: Prostaglandin-D synthase (BRENDA) (part 3 of 6)
Reaction: (5Z,13E,15S)-9alpha,11alpha-epidioxy-15-hydroxyprosta-5,13-dienoate = (5Z,13E,15S)-9alpha,15-dihydroxy-11-oxoprosta-5,13-dienoate
Subunits in Homo sapiens: x * 23000-29000, SDS-PAGE [Hoffmann 1993]; x * 21016, calculation from nucleotide sequence [Nagata 1991]; x * 23000, SDS-PAGE [Jowsey 2001]; x * 23359, deduced from nucleotide sequence [Jowsey 2001]; dimer (crystallization) [Inoue 2003]; x * 28000, SDS-PAGE, molecular mass is the same for several isoforms showing pI values from 4.2 to 7.0 [Schlatterer 2006]; homodimer (2 * 23000 Da) [Uchida 2010]; monomer (x-ray crystallography) [Zhou 2010]; structure homology modelling using the solution structure of the C65A mouse L-PGDS, PDB code 2RQ0, as template, overview [Fukuhara 2012]; three-dimensional structure of the enzyme and its hydrophobic cavaity, overview. The secondary structure elements of the enzyme comprise nine beta-strands and four alpha-helices [Kume 2014]; analysis of enzyme structure in complex with substrate analogue U44069, 9,11-epoxymethano-PGH2, and in ligand-free form, NMR analysis, overview. The enzyme overall structure shows the classical lipocalin fold comprising an eight-stranded beta-barrel with two alpha-helices. The ligand-bound and the ligand-free structures differ only in the Omega loop conformationss [Lim 2013]
Molecular weight in Homo sapiens: 21016 Da (x * 21016, calculation from nucleotide sequence) [Nagata 1991]; 23000 Da (x * 23000, SDS-PAGE) [Jowsey 2001]; 23359 Da (x * 23359, deduced from nucleotide sequence) [Jowsey 2001]; 28000 Da (x * 28000, SDS-PAGE, molecular mass is the same for several isoforms showing pI values from 4.2 to 7.0) [Schlatterer 2006]; 26000 Da (determined by SDS-PAGE and Western Blot analysis) [Shimura 2010]; 23000 Da (monomer) [Uchida 2010]; 25000 Da (SDS-PAGE) [Mathurin 2011]
pH optimum in Homo sapiens: 11 [Watanabe 1994]; 8 (enzyme assay) [Weber 2010]; 8 (kinetic assay) [Uchida 2010]
Temperature optimum in Homo sapiens: 25 °C (enzyme assay) [Weber 2010]; 25 °C (kinetic assay) [Uchida 2010]
pI in Homo sapiens: isolation of several enzyme isoforms with pI values ranging from 4.0 to 7.2, with identical molecular masses around 28000 Da [Schlatterer 2006]
Thermal stability in Homo sapiens: 60 °C (purified recombinant enzyme, sodium phosphate, pH 7.0, containing 5% v/v ethanol, stable up to) [Kume 2012]; 65-90 °C (purified recombinant enzyme, thermal unfolding in the absence and presence of small lipophilic ligands, two-state unfolding transition, overview) [Kume 2012]
Crystal structure in Homo sapiens: macro-seeding using a solution containing 14% polyethylene glycol 6000, 50 mM Tris-HCl, pH 8.4, 5 mM reduced glutathione, 5 mM dithiothreitol, 2.5 mM CaCl2 or MgCl2 and 1% dioxane, structure resolution at 1.8 A [Inoue 2003]; crystals of H-PGDS are first grown by hanging-drop vapor diffusion method with PEG6000 as the precipitant at 20°C in the presence of 5 mM Mg2+ and the native crystals are then soaked in the precipitant solution with a saturating concentration of 2-(2'-benzothiazolyl)-5-styryl-3-(4'-phthalhydrazyl) tetrazolium chloride for 2 weeks. Structure of the enzyme complexed with 2-(2'-benzothiazolyl)-5-styryl-3-(4'-phthalhydrazyl) tetrazolium chloride at 1.9 A resolution in the presence of Mg2+. The styryl group of the inhibitor penetrates to the bottom of the active site cleft, and the tetrazole ring is stabilized by the stacking interaction with TRp104, inducing large movement around the alpha5-helix, which causes the space group of the complex crystal to change from P2(1) to P1 upon binding of 2-(2'-benzothiazolyl)-5-styryl-3-(4'-phthalhydrazyl) tetrazolium chloride [Inoue 2004]; the structure of H-PGDS in complex with GSH and nocodazole is solved to a resolution of 1.9 A [Weber 2010]; H-PGDS is crystallized in a microgravity environment at 20°C, using 30% (w/v) PEG 6000, 10 mM dithiothreitol, 10 mM glutathione, 1% (v/v) dioxane and 1 mM magnesium chloride in 50 mM Tris-HCl pH 8.4 [Takahashi 2010]; mutant C65A in complex with oleic acid and palmitoleic acid, hanging drop vapor diffusion method, using 0.1 M citric acid (pH 4.0) and 1.7 M ammonium sulfate [Zhou 2010]; purified His-tagged recombinant enzyme, in complex with 9,11-epoxymethano prostaglandin H2, hanging drop vapor diffusion method, condition A: 0.1 M potassium thiocyanate and 30% PEG-MME 2000 in 1:1 protein-reservoir ratio, 5 days, 4°C, condition B: 1.4 M tri-sodium citrate, pH 6.5, using a similar method except in 2:1 protein-reservoir ratio. Micro-crystals from condition A are used to seed crystallization of ligand-free L-PGDS in the same condition but in the absence of SA U44069. Cryoprotection of condition A crystals using reservoir with 25% glycerol added, while crystals from condition B are cryo-protected with 1.6 M tri-sodium citrate solution. X-ray diffraction structure analysis at 1.88-2.09 A resolution [Lim 2013]; mutant enzymes C65A/K59A, C65A, C65A/W54F, C65A/W112F and C65A/W54F/W112F hanging drop vapor diffusion method, using 0.2 M ammonium sulfate, 30% (w/v) PEG 4000 [Perduca 2014]
Crystal structure in Homo sapiens: hanging drop vapor diffusion method, using 0.1 M MES/NaOH at pH 6.5, 0.005 M MgCl2 and 24% (w/v) PEG 3350 [Saxty 2014]
Cloning in Homo sapiens: expression of cDNA in Escherichia coli [Jowsey 2001]; expression in Escherichia coli [Hohwy 2008]; into the vector pET17b for expression in Escherichia coli BL21DE3 cells [Weber 2010]; into the vectors pUB6/V5-His and pIRESneo, cDNA of positions 76-648 is cloned into the vector pGEM-T Easy [Takeda 2010]; into the vector pT7-7 for expression in Escherichia coli BL21DE3 cells [Uchida 2010]; the coding region of human L-PGDS is sub-cloned into pCR-Script Amp SK+ vector [Hokari 2009]; expressed in Escherichia coli BL21(DE3) cells [Takahashi 2010, Christ 2010, Perduca 2014, Elmes 2018, Saxty 2014, Teraoka 2017]; mutant C65A is expressed in Escherichia coli BL21(DE3) cells [Zhou 2010]; expressed in Escherichia coli C41(DE3) cells [Mathurin 2011]; expression of wild-type and mutant enzymes in Escherichia coli strain BL21(DE3) [Fukuhara 2012]; expression of wild-type and mutant enzymes in Escherichia coli strain BL21 (DE3) [Kume 2012]; expression of GST-tagged enzyme mutant C65A/C167A, with truncated N-terminal 22-amino acid residues corresponding to the putative secretion signal peptide, in Escherichia coli strain BL21(DE3) [Kume 2014]; expression of C-terminally His6-tagged enzyme in Escherichia coli strain Rosetta BL21(DE3) [Lim 2013]; expressed in Escherichia coli [Edfeldt 2015]; expressed in Escherichia coli XL-1 Blue cells [Mazari 2015]; expressed in Medicago truncatula cells and Nicotiana tabacum leaves [Pires 2014]
Purification in Homo sapiens: recombinant PDGS [Inoue 2003]; two-step purification method using cerebrospinal fluid [Schlatterer 2006]; on a GSTPrep FF 16/10 column [Weber 2010]; collected from the media using a Ni-column [Takeda 2010]; by ammonium sulfate precipitation, and on a GSH Sepharose 4B and a Superdex 75 pg column [Uchida 2010]; glutathione-Sepharose column chromatography and Mono-Q column chromatography [Takahashi 2010]; Ni-affinity column chromatography and Superdex G75 gel filtration [Zhou 2010]; Ni-NTA agarose column chromatography and glutathione-Sepharose column chromatography [Mathurin 2011]; GST-Prep column chromatography [Christ 2010]; recombinant GST-tagged wild-type and mutant enzymes from Escherichia coli strain BL21 (DE3) by glutathione affinity chromatography, gel filtration, and dialysis [Kume 2012]; recombinant GST-tagged truncated enzyme mutant C65A/C167A from Escherichia coli strain BL21(DE3) by glutathione affinity chromatography, gel filtration, and dialysis [Kume 2014]; recombinant C-terminally His6-tagged enzyme from Escherichia coli strain Rosetta BL21(DE3) by nickel affinity chromatography and gel filtration [Lim 2013]; chitin column chromatography and Superdex G-75 gel filtration [Perduca 2014]; cation exchange column chromatography and gel filtration [Edfeldt 2015]; Ni-IMAC chromatography [Mazari 2015]; Ni-NTA column chromatography [Pires 2014]; Hi-trap Q column chromatography [Saxty 2014]; glutathione Sepharose column chromatography and Superdex 75 gel filtration [Teraoka 2017]
Application in Homo sapiens: analysis (PGD synthase is a useful marker for identifying the differentiation stage of human megakaryocytic cells) [Suzuki 1997]; medicine (the enzyme may be a potential marker that may aid in the differential diagnosis of obstructive and non-obstructive azoospermia) [Chen 2005]; medicine (lipocalin-type prostaglandin D synthase may have the ability to improve progressive motility of sperm and, in seminal plasma and on sperm surface, may impact male fertility in the female reproductive tract) [Chen 2007]; medicine (prostaglandin synthase and testicular factor SOX9 are expressed at both RNA and protein levels in different types of ovarian tumors, while treatment of these cells with prostaglandin D2 can inhibit their growth and induce apoptosis) [Malki 2007]; medicine (hematopoitic prostaglandin synthase controls an inhibitory effect on intestinal tumours) [Park 2007]; medicine (both hematopoietic- and lipocalin-type prostaglandin-D synthase are present in cartilage from healthy donors as well as from patients with osteoarthritits. Level of lipocalin-type prostaglandin-D synthase is more than 20fold higher than hematopoietic-type enzyme. Levels of lipocalin-type prostaglandin-D synthase mRNA and protein are increased in cartilage from aptients with osteoarthritis. Treatment of chondrocytes with IL-1beta upregulates lipocalin-type prostaglandin-D synthase mRNA and protein expressions as well as prostaglandin D2 production in a dose- and time-dependent manner. The upregulation of lipocalin-type prostaglandin-D synthase by IL-1beta is blocked by the translational inhibitor cycloheximide. Specific inhibitors of the MAPK p38 and c-jun N-terminal kinase and of the NF-kappaB and Notch signalling pathways suppress IL-1beta-induced upregulation of lipocalin-type prostaglandin-D synthase expression. An inhibitor of the extracellular signal-regulated kinase ERK/MAPK demonstrates no significant influence. Prostaglandin D2 prevents IL-1beta-induced upregulation of lipocalin-type prostaglandin-D synthase expression) [Zayed 2008]; medicine (in patients with stabel coronary artery disease who underwent diagnostic coronary angiography, the most powerful independent predictor of the coronary severity score is the level of lipocalin-type prostaglandin-D synthase) [Inoue 2008]; medicine (in patients with acute inflammatory demyelinating polyneuropathy, concentration of prostaglandin-D synthase is significantly increased in cerebrospinal fluid, due to a blood-cerebrospinal fluid barrier dysfunction. The intrathecal synthesis of prostaglandin-D synthase is significantly decreased in these patients. Changes of the ratio of cerebrospinal fluid prostaglandin-D synthase to albumin are only observed in patients with acute inflammatory demyelinating polyneuropathy, but not in Miller Fisher Syndrome, chronic inflammatory demyelinating polyradiculoneuropathy, or multiple sclerosis patients) [Huang 2009]
Application in Homo sapiens: medicine (level of seminal plasma lipocalin-type prostaglandin-D synthase is significantly lower in groups with obstruction of the male seminal tract. Men with nonobstructive azoospermia have less homogenity of lipocalin-type prostaglandin-D synthase levels. Lipocalin-type prostaglandin-D synthase can be a potential biomarker for assessing patency in the seminal tract in men with azoospermia. In men with azoospermia and high seminal lipocalin-type prostaglandin-D synthase levels, the diagnosis of nonobstructive azoospermia can be potentially made without biopsy) [Heshmat 2008]; medicine (in patients with HIV infection who have progressive neurocognitive decline over the next 6 months and in patients with a history of intravenal drug use, 3-nitrotyrosine modified proteins are significantly elevated. Among the 13 different proteins with 3-nitrotyrosine modification identified, lipocalin-type prostaglandin-D synthase is the most abundant, and the modification results in loss of enzymatic activity) [Li 2008a]; medicine (study on the pharmacokinetics of recombinant human lipocalin-type prostaglandin-D synthase in canines. After an intravenous bolus injection, the serum concentration decreases biexponentially with a half-life of the terminal line phase of 0.77 h. L-PGDS is distributed mainly in the blood. Only 10.3% of the administered enzyme is excreted to the urine, suggesting that L-PGDS is actively degraded within the body) [Li 2008b]; medicine (apoptosis induced by chemotherapeutics paclitaxel, cisplatin and 5-fluorouracil is prevented by siRNA targeting lipocalin-type prostaglandin synthase-D) [Eichele 2008]; medicine (in patients receiving long-term intravenous administration of gentamicin for the treatment of infective endocarditis, systemic clearance of gentamicin is reduced by 10% from the early to late treatment phase, wherease urinary lipocalin-type prostaglandin synthase excretion shows a significant increase. No significant changes are observed for urinary beta2-microglobulin and N-acetyl-beta-D-glucosaminidase concentrations) [Nakayama 2009]; medicine (dendritic cells in the epidermis and dermis are capable of functioning as an important source of PGD2 in the skin, thereby contributing to or regulating innate and/or acquired immune responses of the skin) [Shimura 2010]; medicine (prostaglandin D2 synthesized by the hematopoietic prostaglandin D2 synthase has a pro-inflammatory effect in allergic asthma, regulating many hallmark characteristics of the disease) [Weber 2010]
Application in Homo sapiens: medicine (based on the observations it is speculated that PGD2 acts as one of the immuno-modulating molecules in gastric mucosa infected with Helicobacter pylori, PGD2 might be involved in the pathophysiology of other gastric diseases, such as gastric ulcers or erosion) [Hokari 2009]; medicine (the enzyme is a biomarker for the assessment of cerebrospinal fluid leaks) [Morell-Garcia 2017]; medicine (elevated enzyme levels in the cervicovaginal secretions of women are a potential biomarker for preterm birth) [Kumar 2015]
Names used in Homo sapiens: lipocalin-type prostaglandin d synthase (i.e. L-PGDS) [Inui 1999]; glutathione-dependent prostaglandin D2 synthase [Jowsey 2001]; Hematopoietic prostaglandin D synthase (i.e. H-PGDS) [Inoue 2003]; L-PGDS [Chen 2005, Takeda 2010, Hokari 2009, Hokari 2011, Zhou 2010, Fukuhara 2012, Kume 2012, Kume 2014, Lim 2013, Perduca 2014, Pires 2014, Mizoguchi 2016, Elmes 2018, Teraoka 2017, Kumar 2015]; PTGDS [Harrington 2006]; H-PGDS [Inoue 2004, Shimura 2010, Weber 2010, Uchida 2010, Hokari 2009, Takahashi 2010, Christ 2010, Edfeldt 2015, Virtue 2015, Saxty 2014]; Hematopoietic prostaglandin D synthase [Inoue 2004, Shimura 2010]; lipocalin-type prostaglandin d synthase [Kagitani-Shimono 2006, Takeda 2010, Hokari 2009, Hokari 2011, Fukuhara 2012, Kume 2012, Kume 2014, Perduca 2014, Pires 2014, Mizoguchi 2016, Elmes 2018, Teraoka 2017]; PGDS [Nantel 2004]; Prostaglandin D synthase [Shimura 2010, Fukuhara 2012]; hematopoietic prostaglandin D2 synthase [Weber 2010, Uchida 2010, Christ 2010, Edfeldt 2015, Mazari 2015, Saxty 2014]; haematopoietic prostaglandin D synthase [Hokari 2009, Takahashi 2010, Virtue 2015]; haematopoietic PGD synthase [Takahashi 2010]; L-prostaglandin D synthase [Zhou 2010, Mathurin 2011]; L-PGDS (also called beta-trace) [Mathurin 2011]; L-type prostaglandin synthase [Mathurin 2011]; lipocalin-type PGD synthase [Fukuhara 2012]; Prostaglandin-H2 D-isomerase (UniProt name) [Fukuhara 2012]; Beta-trace protein [Kume 2012, Morell-Garcia 2017]; lipocalin-type PG D synthase [Kume 2012]; Prostaglandin-H2 D-isomerase [Kume 2012, Perduca 2014]; lipocalin prostaglandin D synthase [Lim 2013]; HPGDS [Mazari 2015]; betaTP [Morell-Garcia 2017]; Prostaglandin D2 synthase [Morell-Garcia 2017, Pires 2014]; beta-Trace [Pires 2014]; PGD synthase [Saxty 2014]; lipocalin-type prostaglandin D2 synthase [Kumar 2015]

References:
[Suzuki 1997] Suzuki, T.; Watanabe, K.; Kanaoka, Y.; Sato, T.; Hayaishi, O. Induction of hematopoietic prostaglandin D synthase in human megakaryocytic cells by phorbol ester (1997), Biochem. Biophys. Res. Commun., 241, 288-293.
[Watanabe 1994] Watanabe, K.; Urade, Y.; Mäder, M.; Murphy, C.; Hayaishi, O. Identification of beta-trace as prostaglandin D synthase (1994), Biochem. Biophys. Res. Commun., 203, 1110-1116.
[Hoffmann 1993] Hoffmann, A.; Conradt, H.S.; Gross, G.; Nimtz, M.; Lottspeich, F.; Wurster, U. Purification and chemical characterization of beta-trace protein from human cerebrospinal fluid: its identification as prostaglandin D synthase (1993), J. Neurochem., 61, 451-456.
[Nagata 1991] Nagata, A.; Suzuki, Y.; Igarashi, M.; Eguchi, N.; Toh, H.; Urade, Y.; Hayaishi, O. Human brain prostaglandin D synthase has been evolutionarily differentiated from lipophilic-ligand carrier proteins (1991), Proc. Natl. Acad. Sci. USA, 88, 4020-4024.
[Inui 1999] Inui, T.; Ohkubo, T.; Urade, Y.; Hayaishi, O. Enhancement of lipocalin-type prostaglandin D synthase enzyme activity by guanidine hydrochloride (1999), Biochem. Biophys. Res. Commun., 266, 641-646.
[Jowsey 2001] Jowsey, I.R.; Thomson, A.M.; Flanagan, J.U.; Murdock, P.R.; Moore, G.B.T.; Meyer, D.J.; Murphy, G.J.; Smith, S.A.; Hayes, J.D. Mammalian class Sigma glutathione S-transferases: catalytic properties and tissue-specific expression of human and rat GSH-dependent prostaglandin D2 synthases (2001), Biochem. J., 359, 507-516.
[Inoue 2003] Inoue, T.; Irikura, D.; Okazaki, N.; Kinugasa, S.; Matsumura, H.; Uodome, N.; Yamamoto, M.; Kumasaka, T.; Miyano, M.; Kai, Y.; Urade, Y. Mechanism of metal activation of human hematopoietic prostaglandin D synthase (2003), Nat. Struct. Biol., 10, 291-296.
[Chen 2005] Chen, D.Y.; Wang, J.J.; Huang, Y.F.; Zhou, K.Y. Relationship between lipocalin-type prostaglandin D synthase and alpha-glucosidase in azoospermia seminal plasma (2005), Clin. Chim. Acta, 354, 69-76.
[Harrington 2006] Harrington, M.G.; Fonteh, A.N.; Biringer, R.G.; AF, R.H.; Cowan, R.P. Prostaglandin D synthase isoforms from cerebrospinal fluid vary with brain pathology (2006), Dis. Markers, 22, 281-289.
[Inoue 2004] Inoue, T.; Okano, Y.; Kado, Y.; Aritake, K.; Irikura, D.; Uodome, N.; Okazaki, N.; Kinugasa, S.; Shishitani, H.; Matsumura, H.; Kai, Y.; Urade, Y. First determination of the inhibitor complex structure of human hematopoietic prostaglandin D synthase (2004), J. Biochem., 135, 279-283.
[Kagitani-Shimono 2006] Kagitani-Shimono, K.; Mohri, I.; Oda, H.; Ozono, K.; Suzuki, K.; Urade, Y.; Taniike, M. Lipocalin-type prostaglandin D synthase (beta-trace) is upregulated in the alphaB-crystallin-positive oligodendrocytes and astrocytes in the chronic multiple sclerosis (2006), Neuropathol. Appl. Neurobiol., 32, 64-73.
[Nantel 2004] Nantel, F.; Fong, C.; Lamontagne, S.; Wright, D.H.; Giaid, A.; Desrosiers, M.; Metters, K.M.; O'Neill, G.P.; Gervais, F.G. Expression of prostaglandin D synthase and the prostaglandin D2 receptors DP and CRTH2 in human nasal mucosa (2004), Prostaglandins Other Lipid Mediat., 73, 87-101.
[Chen 2007] Chen, D.Y.; Zhu, M.Y.; Cui, Y.D.; Huang, T.H. Relationship between contents of lipocalin-type prostaglandin D synthase on the surface of infertility sperm and in seminal plasma (2007), Biochemistry (Moscow), 72, 215-218.
[Malki 2007] Malki, S.; Bibeau, F.; Notarnicola, C.; Roques, S.; Berta, P.; Poulat, F.; Boizet-Bonhoure, B. Expression and biological role of the prostaglandin D synthase/SOX9 pathway in human ovarian cancer cells (2007), Cancer Lett., 255, 182-193.
[Park 2007] Park, J.M.; Kanaoka, Y.; Eguchi, N.; Aritake, K.; Grujic, S.; Materi, A.M.; Buslon, V.S.; Tippin, B.L.; Kwong, A.M.; Salido, E.; French, S.W.; Urade, Y.; Lin, H.J. Hematopoietic prostaglandin D synthase suppresses intestinal adenomas in ApcMin/+ mice (2007), Cancer Res., 67, 881-889.
[Schlatterer 2006] Schlatterer, J.C.; Baeker, R.; Schlatterer, B.; Klose, J.; Kehler, W.; Schlatterer, K. Purification of prostaglandin D synthase by ceramic- and size exclusion chromatography (2006), Prostaglandins Other Lipid Mediat., 81, 80-89.
[Zayed 2008] Zayed, N.; Li, X.; Chabane, N.; Benderdour, M.; Martel-Pelletier, J.; Pelletier, J.P.; Duval, N.; Fahmi, H. Increased expression of lipocalin-type prostaglandin D2 synthase in osteoarthritic cartilage (2008), Arthritis Res. Ther., 10, R146.
[Inoue 2008] Inoue, T.; Eguchi, Y.; Matsumoto, T.; Kijima, Y.; Kato, Y.; Ozaki, Y.; Waseda, K.; Oda, H.; Seiki, K.; Node, K.; Urade, Y. Lipocalin-type prostaglandin D synthase is a powerful biomarker for severity of stable coronary artery disease (2008), Atherosclerosis, 201, 385-391.
[Hohwy 2008] Hohwy, M.; Spadola, L.; Lundquist, B.; Hawtin, P.; Dahmen, J.; Groth-Clausen, I.; Nilsson, E.; Persdotter, S.; von Wachenfeldt, K.; Folmer, R.H.; Edman, K. Novel prostaglandin D synthase inhibitors generated by fragment-based drug design (2008), J. Med. Chem., 51, 2178-2186.
[Huang 2009] Huang, Y.C.; Lyu, R.K.; Tseng, M.Y.; Chang, H.S.; Hsu, W.C.; Kuo, H.C.; Chu, C.C.; Wu, Y.R.; Ro, L.S.; Huang, C.C.; Chen, C.M. Decreased intrathecal synthesis of prostaglandin D(2) synthase in the cerebrospinal fluid of patients with acute inflammatory demyelinating polyneuropathy (2009), J. Neuroimmunol., 206, 100-105.
[Heshmat 2008] Heshmat, S.M.; Mullen, J.B.; Jarvi, K.A.; Soosaipillai, A.; Diamandis, E.P.; Hamilton, R.J.; Lo, K.C. Seminal plasma lipocalin-type prostaglandin D synthase: a potential new marker for the diagnosis of obstructive azoospermia (2008), J. Urol., 179, 1077-1080.
[Li 2008a] Li, W.; Malpica-Llanos, T.M.; Gundry, R.; Cotter, R.J.; Sacktor, M.; Mc Arthur, J.; Nath, A. Nitrosative stress with HIV dementia causes decreased L-prostaglandin D synthase activity (2008), Neurology, 70, 1753-1762.
[Li 2008b] Li, W.; Mase, M.; Inui, T.; Shimoda, M.; Isomura, K.; Oda, H.; Yamada, K.; Urade, Y. Pharmacokinetics of recombinant human lipocalin-type prostaglandin D synthase/beta-trace in canine (2008), Neurosci. Res., 61, 289-293.
[Eichele 2008] Eichele, K.; Ramer, R.; Hinz, B. Decisive role of cyclooxygenase-2 and lipocalin-type prostaglandin D synthase in chemotherapeutics-induced apoptosis of human cervical carcinoma cells (2008), Oncogene, 27, 3032-3044.
[Nakayama 2009] Nakayama, H.; Echizen, H.; Gomi, T.; Shibuya, Y.; Nakamura, Y.; Nakano, K.; Arashi, H.; Itai, T.; Ohnishi, S.; Tanaka, M.; Orii, T. Urinary lipocalin-type prostaglandin D synthase: a potential marker for early gentamicin-induced renal damage? (2009), Ther. Drug Monit., 31, 126-130.
[Shimura 2010] Shimura, C.; Satoh, T.; Igawa, K.; Aritake, K.; Urade, Y.; Nakamura, M.; Yokozeki, H. Dendritic cells express hematopoietic prostaglandin D synthase and function as a source of prostaglandin D2 in the skin (2010), Am. J. Pathol., 176, 227-237.
[Weber 2010] Weber, J.E.; Oakley, A.J.; Christ, A.N.; Clark, A.G.; Hayes, J.D.; Hall, R.; Hume, D.A.; Board, P.G.; Smythe, M.L.; Flanagan, J.U. Identification and characterisation of new inhibitors for the human hematopoietic prostaglandin D2 synthase (2010), Eur. J. Med. Chem., 45, 447-454.
[Takeda 2010] Takeda, K.; Takahashi, N.H.; Yoshizawa, M.; Shibahara, S. Lipocalin-type prostaglandin D synthase as a regulator of the retinoic acid signaling in melanocytes (2010), J. Biochem., 148, 139-148.
[Uchida 2010] Uchida, Y.; Urade, Y.; Mori, S.; Kohzuma, T. UV resonance Raman studies on the activation mechanism of human hematopoietic prostaglandin D(2) synthase by a divalent cation, Mg(2+) (2010), J. Inorg. Biochem., 104, 331-340.
[Hokari 2009] Hokari, R.; Nagata, N.; Kurihara, C.; Watanabe, C.; Komoto, S.; Okada, Y.; Kawaguchi, A.; Nagao, S.; Hibi, T.; Nagata, K.; Urade, Y.; Miura, S. Increased expression and cellular localization of lipocalin-type prostaglandin D synthase in Helicobacter pylori-induced gastritis (2009), J. Pathol., 219, 417-426.
[Takahashi 2010] Takahashi, S.; Tsurumura, T.; Aritake, K.; Furubayashi, N.; Sato, M.; Yamanaka, M.; Hirota, E.; Sano, S.; Kobayashi, T.; Tanaka, T.; Inaka, K.; Tanaka, H.; Urade, Y. High-quality crystals of human haematopoietic prostaglandin D synthase with novel inhibitors (2010), Acta Crystallogr. Sect. F, 66, 846-850.
[Hokari 2011] Hokari, R.; Kurihara, C.; Nagata, N.; Aritake, K.; Okada, Y.; Watanabe, C.; Komoto, S.; Nakamura, M.; Kawaguchi, A.; Nagao, S.; Urade, Y.; Miura, S. Increased expression of lipocalin-type-prostaglandin D synthase in ulcerative colitis and exacerbating role in murine colitis (2011), Am. J. Physiol. Gastrointest. Liver Physiol., 300, G401-G408.
[Zhou 2010] Zhou, Y.; Shaw, N.; Li, Y.; Zhao, Y.; Zhang, R.; Liu, Z.J. Structure-function analysis of human l-prostaglandin D synthase bound with fatty acid molecules (2010), FASEB J., 24, 4668-4677.
[Mathurin 2011] Mathurin, K.; Gallant, M.A.; Germain, P.; Allard-Chamard, H.; Brisson, J.; Iorio-Morin, C.; de Brum Fernandes, A.; Caron, M.G.; Laporte, S.A.; Parent, J.L. An interaction between L-prostaglandin D synthase and arrestin increases PGD2 production (2011), J. Biol. Chem., 286, 2696-2706.
[Christ 2010] Christ, A.N.; Labzin, L.; Bourne, G.T.; Fukunishi, H.; Weber, J.E.; Sweet, M.J.; Smythe, M.L.; Flanagan, J.U. Development and characterization of new inhibitors of the human and mouse hematopoietic prostaglandin D2 synthases (2010), J. Med. Chem., 53, 5536-5548.
[Fukuhara 2012] Fukuhara, A.; Yamada, M.; Fujimori, K.; Miyamoto, Y.; Kusumoto, T.; Nakajima, H.; Inui, T. Lipocalin-type prostaglandin D synthase protects against oxidative stress-induced neuronal cell death (2012), Biochem. J., 443, 75-84.
[Kume 2012] Kume, S.; Lee, Y.H.; Miyamoto, Y.; Fukada, H.; Goto, Y.; Inui, T. Systematic interaction analysis of human lipocalin-type prostaglandin D synthase with small lipophilic ligands (2012), Biochem. J., 446, 279-289.
[Kume 2014] Kume, S.; Lee, Y.H.; Nakatsuji, M.; Teraoka, Y.; Yamaguchi, K.; Goto, Y.; Inui, T. Fine-tuned broad binding capability of human lipocalin-type prostaglandin D synthase for various small lipophilic ligands (2014), FEBS Lett., 588, 962-969.
[Lim 2013] Lim, S.M.; Chen, D.; Teo, H.; Roos, A.; Jansson, A.E.; Nyman, T.; Tresaugues, L.; Pervushin, K.; Nordlund, P. Structural and dynamic insights into substrate binding and catalysis of human lipocalin prostaglandin D synthase (2013), J. Lipid Res., 54, 1630-1643.
[Perduca 2014] Perduca, M.; Bovi, M.; Bertinelli, M.; Bertini, E.; Destefanis, L.; Carrizo, M.E.; Capaldi, S.; Monaco, H.L. High-resolution structures of mutants of residues that affect access to the ligand-binding cavity of human lipocalin-type prostaglandin D synthase (2014), Acta Crystallogr. Sect. D, 70, 2125-2138 .
[Edfeldt 2015] Edfeldt, F.; Evenaes, J.; Lepistoe, M.; Ward, A.; Petersen, J.; Wissler, L.; Rohman, M.; Sivars, U.; Svensson, K.; Perry, M.; Feierberg, I.; Zhou, X.H.; Hansson, T.; Narjes, F. Identification of indole inhibitors of human hematopoietic prostaglandin D2 synthase (hH-PGDS) (2015), Bioorg. Med. Chem. Lett., 25, 2496-2500 .
[Mazari 2015] Mazari, A.M.; Hegazy, U.M.; Mannervik, B. Identification of new inhibitors for human hematopoietic prostaglandin D2 synthase among FDA-approved drugs and other compounds (2015), Chem. Biol. Interact., 229, 91-99 .
[Morell-Garcia 2017] Morell-Garcia, D.; Bauca, J.M.; Sastre, M.P.; Yanez, A.; Llompart, I. Sample-dependent diagnostic accuracy of prostaglandin D synthase in cerebrospinal fluid leak (2017), Clin. Biochem., 50, 27-31 .
[Pires 2014] Pires, A.; Santos, R.; Nogueira, A.; Abranches, R. Production of human lipocalin-type prostaglandin D synthase in the model plant Medicago truncatula (2014), In Vitro Cell. Dev. Biol. Plant, 50, 276-281 .
[Virtue 2015] Virtue, S.; Masoodi, M.; de Weijer, B.A.; van Eijk, M.; Mok, C.Y.; Eiden, M.; Dale, M.; Pirraco, A.; Serlie, M.J.; Griffin, J.L.; Vidal-Puig, A. Prostaglandin profiling reveals a role for haematopoietic prostaglandin D synthase in adipose tissue macrophage polarisation in mice and humans (2015), Int. J. Obes., 39, 1151-1160 .
[Mizoguchi 2016] Mizoguchi, M.; Nakatsuji, M.; Takano, J.; Ishibashi, O.; Wada, K.; Inui, T. Development of pH-independent drug release formulation using lipocalin-type prostaglandin D synthase (2016), J. Pharm. Sci., 105, 2735-2742 .
[Elmes 2018] Elmes, M.W.; Volpe, A.D.; d'Oelsnitz, S.; Sweeney, J.M.; Kaczocha, M. Lipocalin-type prostaglandin D synthase is a novel phytocannabinoid-binding protein (2018), Lipids, 53, 353-360 .
[Saxty 2014] Saxty, G.; Norton, D.; Affleck, K.; Clapham, D.; Cleasby, A.; Coyle, J.; Day, P.; Frederickson, M.; Hancock, A.; Hobbs, H.; Hutchinson, J.; Le, J.; Leveridge, M.; McMenamin, R.; Mortenson, P.; Page, L.; Richardson, C.; Russell, L.; Sherriff, E.; Teague, S Identification of orally bioavailable small-molecule inhibitors of hematopoietic prostaglandin D2 synthase using X-ray fragment based drug discovery (2014), MedChemComm, 5, 134-141 .
[Teraoka 2017] Teraoka, Y.; Kume, S.; Lin, Y.; Atsuji, S.; Inui, T. Comprehensive evaluation of the binding of lipocalin-type prostaglandin D synthase to poorly water-soluble drugs (2017), Mol. Pharm., 14, 3558-3567 .
[Kumar 2015] Kumar, S.; Palaia, T.; Hall, C.; Ragolia, L. Role of lipocalin-type prostaglandin D2 synthase (L-PGDS) and its metabolite, prostaglandin D2, in preterm birth (2015), Prostaglandins Other Lipid Mediat., 118-119, 28-33 .